Pathway: protein ubiquitination
Organism: Debaryomyces hansenii (strain ATCC 36239 / CBS 767 / BCRC 21394 / JCM 1990 / NBRC 0083 / IGC 2968) (Yeast) (Torulaspora hansenii)

Class: Protein modification

Member: E3 ubiquitin-protein ligase BRE1, gene BRE1 (DEHA2B07986g), UniProt Q6BWW6, EC 2.3.2.27
  S-ubiquitinyl-[E2 ubiquitin-conjugating enzyme]-L-cysteine + [acceptor protein]-L-lysine = [E2 ubiquitin-conjugating enzyme]-L-cysteine + N(6)-ubiquitinyl-[acceptor protein]-L-lysine.
  Location: Nucleus
  Function: E3 ubiquitin-protein ligase that mediates monoubiquitination of histone H2B to form H2BK123ub1. H2BK123ub1 gives a specific tag for epigenetic transcriptional activation and is also a prerequisite for H3K4me and H3K79me formation.
Member: Ubiquitin-conjugating enzyme E2 enzyme activator PEX22, gene PEX22 (DEHA2F01386g), UniProt Q6BMZ7
  Location: Peroxisome membrane; Single-pass membrane protein; Cytoplasmic side
  Function: Assists in the ubiquitination of peroxisomal proteins by anchoring ubiquitin-conjugating enzyme E2 PEX4 to the peroxisomal membrane. Also stimulates PEX4 enzymatic activity.
  Evidence for the pathway: by similarity
Member: Postreplication repair E3 ubiquitin-protein ligase RAD18, gene RAD18 (DEHA2F12298g), UniProt Q6BLM3, EC 2.3.2.27
  S-ubiquitinyl-[E2 ubiquitin-conjugating enzyme]-L-cysteine + [acceptor protein]-L-lysine = [E2 ubiquitin-conjugating enzyme]-L-cysteine + N(6)-ubiquitinyl-[acceptor protein]-L-lysine.
  Location: Nucleus
  Function: Together with the E2 ubiquitin conjugating enzyme UBC2, monoubiquitinates PCNA to promote two parallel branches of the DNA damage tolerance (DDT) pathway (also known as the post-replication repair (PRR) pathway) that bypasses replication-blocking lesions without removing them; monoubiquitination promotes the translesion synthesis (TLS) pathway and leads to the recruitment of translesion polymerases for lesion bypass, whereas further polyubiquitination of PCNA promotes template-switching (TS) to the newly synthesized sister chromatid for synthesis past the lesion.
  Evidence for the pathway: by similarity
Member: DNA-dependent ATPase/E3 ubiquitin-protein ligase RAD5, gene RAD5 (DEHA2G08800g), UniProt Q6BIP2, EC 2.3.2.27, 3.6.4.-
  S-ubiquitinyl-[E2 ubiquitin-conjugating enzyme]-L-cysteine + [acceptor protein]-L-lysine = [E2 ubiquitin-conjugating enzyme]-L-cysteine + N(6)-ubiquitinyl-[acceptor protein]-L-lysine.
  ATP + H2O => ADP + phosphate + H(+) [RHEA:13065]
  Cofactors: Mg(2+), Mn(2+), Ca(2+)
  Location: Nucleus. Chromosome
  Evidence for the pathway: by similarity
Member: Ubiquitin-conjugating enzyme E2 2, gene UBC2 (DEHA2C13904g), UniProt Q6BU36, EC 2.3.2.23
  S-ubiquitinyl-[E1 ubiquitin-activating enzyme]-L-cysteine + [E2 ubiquitin-conjugating enzyme]-L-cysteine = [E1 ubiquitin-activating enzyme]-L-cysteine + S-ubiquitinyl-[E2 ubiquitin-conjugating enzyme]-L-cysteine.
  Location: Cytoplasm. Nucleus
  Function: E2 ubiquitin-conjugating enzyme that accepts ubiquitin from the ubiquitin-activating enzyme E1 and transfers it to a E3 ubiquitin-protein ligase. Plays a role in transcription regulation by catalyzing the monoubiquitination of histone H2B to form H2BK123ub1. H2BK123ub1 gives a specific tag for epigenetic transcriptional activation and is also a prerequisite for H3K4me and H3K79me formation. Together with the E3 enzyme RAD18, monoubiquitinates PCNA to promote two parallel branches of the DNA damage tolerance (DDT) pathway (also known as the post-replication repair (PRR) pathway) that bypasses replication-blocking lesions without removing them; PCNA monoubiquitination promotes the translesion synthesis (TLS) pathway and leads to the recruitment of translesion polymerases for lesion bypass, whereas further PCNA polyubiquitination promotes template-switching (TS) to the newly synthesized sister chromatid for synthesis past the lesion. Also involved in the N-end rule-dependent protein degradation and in sporulation (By similarity).
  Evidence for the pathway: by sequence model
Member: Ubiquitin-conjugating enzyme E2 6, gene UBC6 (DEHA2A09746g), UniProt Q6BYG4, EC 2.3.2.23
  S-ubiquitinyl-[E1 ubiquitin-activating enzyme]-L-cysteine + [E2 ubiquitin-conjugating enzyme]-L-cysteine = [E1 ubiquitin-activating enzyme]-L-cysteine + S-ubiquitinyl-[E2 ubiquitin-conjugating enzyme]-L-cysteine.
  Location: Endoplasmic reticulum membrane
  Evidence for the pathway: by sequence model
